Data on one enzyme class from the literature (BRENDA)
Reaction: 2 glutathione amide + H2O2 = glutathione amide disulfide + 2 H2O

Vergauwen, B.; Pauwels, F.; Jacquemotte, F.; Meyer, T.E.; Cusanovich, M.A.; Bartsch, R.G.; van Beeumen, J.J. Characterization of glutathione amide reductase from Chromatium gracile. Identification of a novel thiol peroxidase (Prx/Grx) fueled by glutathione amide redox cycling (2001), J. Biol. Chem., 276, 20890-20897.
Organisms: Marichromatium gracile, Marichromatium gracile DSM 1712
Substrates and products: glutathione amide + H2O2 -> glutathione amide disulfide + H2O (similar acitivity with small alkyl hydroperoxides indicating broad substrate specificity) [Marichromatium gracile, Marichromatium gracile DSM 1712]
Cofactors: FAD [Marichromatium gracile]
KM: kinetic analysis of the glutathione amide reductase, using glutathione amide disulfide (cf. EC 1.8.1.16) and NADH as substrates [Marichromatium gracile]
kcat: kinetic analysis of the glutathione amide reductase, using glutathione amide disulfide (cf. EC 1.8.1.16) and NADH as substrates [Marichromatium gracile]
kcat/KM: kinetic analysis of the glutathione amide reductase, using glutathione amide disulfide (cf. EC 1.8.1.16) and NADH as substrates [Marichromatium gracile]
Function: physiological function (garB encodes the central enzyme in glutathione amide cycling. The enzyme is the first example of a prokaryotic low molecular mass thiol-dependent peroxidase. The hydroperoxide-dependent Prx/Grx-catalyzed oxidation of glutathione amide is established in vitro, and as to be expected, the reaction is fueled by NADH via glutathione amide redox recycling) [Marichromatium gracile]
Molecular weight: 27430 Da (calculated from the deduced amino acid sequence) [Marichromatium gracile]; 27500 Da (chimeric enzyme composed of one N-terminal peroxidoxin-like domain followed by a glutaredoxin-like C-terminus, SDS-PAGE) [Marichromatium gracile]
pH optimum: 7.1 (assay at) [Marichromatium gracile]
Temperature optimum: 25 °C (assay at) [Marichromatium gracile]
Cloning: expressed in Escherichia coli BL(DE3) [Marichromatium gracile]
Purification: partial purification of the Prx/Grx-containing crude extract, centrifugation, ammonium sulfate precipitation, butyl-Sepharose HR 16/10 column, dialysis, ResourceQ column [Marichromatium gracile]

Enzyme: EC 1.11.1.17: glutathione amide-dependent peroxidase.
Class: Oxidoreductases > Acting on a peroxide as acceptor > Peroxidases
Synonyms: garB, More, Prx-containing peroxidase, Prx/Grx chimeric enzyme
MetaCyc pathways: glutathione amide metabolism
Vergauwen 2001, Names used: garB [Marichromatium gracile]; glutathione amide reductase, cf. EC 1.8.1.16 [Marichromatium gracile]; Prx-containing peroxidase [Marichromatium gracile]; Prx/Grx chimeric enzyme (peroxidoxin/glutaredoxin chimeric enzyme) [Marichromatium gracile]